A KEGG ortholog group

[Reactions catalysed]
- 5,10-Methylenetetrahydrofolate + NADP+ <=> 5,10-Methenyltetrahydrofolate + NADPH (R01220)
- 5,10-Methenyltetrahydrofolate + H2O <=> 10-Formyltetrahydrofolate + H+ (R01655)

[Pathways]
- One carbon pool by folate (map00670)
- Carbon fixation pathways in prokaryotes (map00720)
- Metabolic pathways (map01100)
- Microbial metabolism in diverse environments (map01120)
- Carbon metabolism (map01200)
- Biosynthesis of cofactors (map01240)

[Modules]
- C1-unit interconversion, prokaryotes (M00140)
- Reductive acetyl-CoA pathway (Wood-Ljungdahl pathway) (M00377)

[Functional classification]
- Enzymes > 1. Oxidoreductases > 1.5  Acting on the CH-NH group of donors > 1.5.1  With NAD+ or NADP+ as acceptor > 1.5.1.5  methylenetetrahydrofolate dehydrogenase (NADP+)
- Enzymes > 3. Hydrolases > 3.5  Acting on carbon-nitrogen bonds, other than peptide bonds > 3.5.4  In cyclic amidines > 3.5.4.9  methenyltetrahydrofolate cyclohydrolase

Name of this ortholog: methylenetetrahydrofolate dehydrogenase (NADP+) / methenyltetrahydrofolate cyclohydrolase
KEGG ortholog K01491
Symbol: folD
EC: 1.5.1.5, 3.5.4.9

[Genes in model organisms]
- Arabidopsis thaliana (thale cress): AT2G38660, AT3G12290, AT4G00600, EMB3127
- Escherichia coli K-12 MG1655: folD
- Bacillus subtilis subsp. subtilis 168: folD
- Oryza sativa japonica (Japanese rice): 4328117, 4337829, 4346746
- Mycobacterium tuberculosis H37Rv: folD
- Pseudomonas aeruginosa PAO1: folD
- Synechocystis sp. PCC 6803: folD

[Cross-references]
- COG: COG0190
- GO: 0004488 0004477

[References]
- D'Ari L and Rabinowitz JC. Purification, characterization, cloning, and amino acid sequence of the bifunctional enzyme 5,10-methylenetetrahydrofolate dehydrogenase/5,10-methenyltetrahydrofolate cyclohydrolase from Escherichia coli. J Biol Chem 266:23953-8 (1991) PMID:1748668
